afrormosin-7-O-glucoside (cpd22543) in ModelSEED biochemistry

formula C23H24O10, charge 0, mass 460.0; SMILES COc1ccc(-c2coc3cc(OC4OC(CO)C(O)C(O)C4O)c(OC)cc3c2=O)cc1; InChIKey YLYJXNTZVUEFJZ-UHFFFAOYSA-N

MetaCyc CPD-10077

Formed in:
- Afrormosin + UDP-GLUCOSE <=> UDP + afrormosin-7-O-glucoside (rxn25566, EC 2.4.1.-)
- H2O + afrormosin-7-O-glucoside-6''-O-malonate => H+ + Malonate + afrormosin-7-O-glucoside (rxn25568)
- UDP-glucose + Afrormosin <=> UDP + afrormosin-7-O-glucoside (rxn37420, EC 2.4.1.-)
Consumed in:
- H2O + afrormosin-7-O-glucoside <=> H+ + beta-D-Glucose + Afrormosin (rxn25569)
- H2O + afrormosin-7-O-glucoside <=> D-Glucose + H+ + Afrormosin (rxn42461)